1-[18-hydroxyoeoyl]-2-[18-hydroxy-linoleoyl]-sn-glycerol (cpd35467) in ModelSEED biochemistry

formula C39H70O7, charge 0, mass 650.978; SMILES O=C(CCCCCCC/C=C\CCCCCCCCO)OC[C@H](CO)OC(=O)CCCCCCC/C=C\C/C=C\CCCCCO; InChIKey RCALBBVHQNUWNO-OSFDYRCISA-N

MetaCyc CPD-17375

Formed in:
- H2O + 1-[18-hydroxyoeoyl]-2-[18-hydroxy-lioleoyl]-sn-glycerol 3-phosphate => Phosphate + 1-[18-hydroxyoeoyl]-2-[18-hydroxy-linoleoyl]-sn-glycerol (rxn43836)
Consumed in:
- 1-[18-hydroxyoeoyl]-2-[18-hydroxy-linoleoyl]-sn-glycerol + (9Z)-18-hydroxyoctadec-9-enoyl-CoA <=> CoA + tri-acyl estolide (rxn47782)